seu-2 (WB:WBGene00004784)
GO-CAM causal activity model. Organism: Caenorhabditis elegans.

Annotated activities:
- WBGene00004784 acts causally upstream of or within dorsal/ventral axon guidance [PMID 9473333]